FAK, PYK2, CRK, PAXILLIN

Organism: Homo sapiens
Modifications: Phosphate on PTK2, Phosphate on CRK

Subunits
Protein-tyrosine kinase 2-beta (PTK2B, UniProt Q14289), EC 2.7.10.2. Involved in calcium induced regulation of ion channel and activation of the map kinase signaling pathway. May represent an important signaling intermediate between neuropeptide activated receptors or neurotransmitters that increase calcium flux and the downstream signals that regulate neuronal activity. Interacts with the SH2 domain of Grb2. May phosphorylate the voltage-gated potassium channel protein Kv1.2. Its activation is highly correlated with the stimulation of c-Jun N-terminal kinase activity. Involved in osmotic stress-dependent SNCA 'Tyr-125' phosphorylation
Focal adhesion kinase 1 (PTK2, UniProt Q05397), EC 2.7.10.2. Non-receptor protein-tyrosine kinase implicated in signaling pathways involved in cell motility, proliferation and apoptosis. Activated by tyrosine-phosphorylation in response to either integrin clustering induced by cell adhesion or antibody cross-linking, or via G-protein coupled receptor (GPCR) occupancy by ligands such as bombesin or lysophosphatidic acid, or via LDL receptor occupancy. Plays a potential role in oncogenic transformations resulting in increased kinase activity
Paxillin (PXN, UniProt P49023). Cytoskeletal protein involved in actin-membrane attachment at sites of cell adhesion to the extracellular matrix (focal adhesion).
Adapter molecule crk (CRK, UniProt P46108). The Crk-I and Crk-II forms differ in their biological activities. Crk-II has less transforming activity than Crk-I. Crk-II mediates attachment-induced MAPK8 activation, membrane ruffling and cell motility in a Rac-dependent manner. Involved in phagocytosis of apoptotic cells and cell motility via its interaction with DOCK1 and DOCK4. May regulate the EFNA5-EPHA3 signaling.

Regulation
Phosphatidylinositol 4-phosphate 3-kinase C2 domain-containing subunit gamma activates (+) FAK, PYK2, CRK, PAXILLIN
FAK, PYK2, CRK, PAXILLIN activates (+) Breast cancer anti-estrogen resistance protein 1